MNXR166410: pseudotropine acyltransferase

Reaction: CoA (MNXM727276) + an O-acylpseudotropine (MNXM96089) = an acyl-CoA (MNXM729257) + pseudotropine (MNXM733337)
Not balanced or not checked.
Compounds:
- CoA (MNXM727276; chebi:57287), C21H32N7O16P3S, charge -4, SMILES CC(C)(COP(=O)([O-])OP(=O)([O-])OC[C@H]1O[C@@H](N2C=NC3=C2N=CN=C3N)[C@H](O)[C@@H]1OP(=O)([O-])[O-])[C@@H](O)C(=O)NCCC(=O)NCCS
- an O-acylpseudotropine (MNXM96089; chebi:52657), C9H14NO2*, charge 0, SMILES [*]C(=O)O[C@@H]1C[C@H]2CC[C@@H](C1)N2C
- an acyl-CoA (MNXM729257; chebi:58342), C22H31N7O17P3S*, charge -4, SMILES [*]C(=O)SCCNC(=O)CCNC(=O)[C@H](O)C(C)(C)COP(=O)([O-])OP(=O)([O-])OC[C@H]1O[C@@H](N2C=NC3=C2N=CN=C3N)[C@H](O)[C@@H]1OP(=O)([O-])[O-]
- pseudotropine (MNXM733337; chebi:57493), C8H16NO, charge 1, SMILES C[NH+]1[C@@H]2CC[C@H]1C[C@H](O)C2
EC numbers: 2.3.1.186 (pseudotropine acyltransferase)

The same reaction in each source database:
- Rhea 25520: pseudotropine + an acyl-CoA = an O-acylpseudotropine + CoA + H(+)
